Secondary metabolite biosynthesis in Cryptosporiopsis sp. (strain 8999) (part 1 of 2)

Class: Secondary metabolite biosynthesis

Member: Atrochrysone carboxylic acid synthase, gene dmx-nrPKS, UniProt A0A4P8DJU2, EC 2.3.1.-
  holo-[ACP] + 8 malonyl-CoA + 8 H(+) => (3R)-atrochrysone 2-carbonyl-[ACP] + 8 CO2 + 8 CoA + 2 H2O [RHEA:64232]
  Evidence for the pathway: experimental (PMID:30996871)
Member: Acetyl-CoA carboxylase dmxL1, gene dmxL1, UniProt A0A4P8DJE6, EC 6.4.1.2, 6.3.4.14
  hydrogencarbonate + acetyl-CoA + ATP = malonyl-CoA + ADP + phosphate + H(+) [RHEA:11308]
  N(6)-biotinyl-L-lysyl-[protein] + hydrogencarbonate + ATP = N(6)-carboxybiotinyl-L-lysyl-[protein] + ADP + phosphate + H(+) [RHEA:13501]
  Cofactors: biotin, Mg(2+), Mn(2+)
  Function: Acetyl-CoA carboxylase; part of the gene cluster that mediates the biosynthesis of the dimeric xanthones cryptosporioptides (PubMed:30996871). The pathway begins with the synthesis of atrochrysone thioester by the polyketide synthase dmx-nrPKS (Probable). The atrochrysone carboxyl ACP thioesterase dmxR1 then breaks the thioester bond and releases the atrochrysone carboxylic acid from dmx-nrPKS (Probable). Atrochrysone carboxylic acid is decarboxylated by the decarboxylase dmxR15, and oxidized by the anthrone oxygenase dmxR16 to yield emodin (Probable). Emodin is then reduced to emodin hydroquinone by the oxidoreductase dmxR7 (Probable). A-ring reduction by the short chain dehydrogenase dmxR18, dehydration by the scytalone dehydratase-like protein dmxR17 and probable spontaneous re-oxidation, results in overall deoxygenation to chrysophanol (PubMed:30996871). Baeyer-Villiger oxidation by the Baeyer-Villiger monooxygenase (BVMO) dmxR6 then yields monodictylactone in equilibrium with monodictyphenone (PubMed:30996871). In the case of the cryptosporioptides biosynthesis, monodictylactone is reduced at C-12 to an alcohol (by the short chain dehydrogenases dmxR12 or dmxR8) and hydroxylated at C-5 by dmxR9, yielding the electron-rich aromatic which could eliminate H(2)O to form the ortho-quinonemethide, followed by tautomerization to paraquinone and complete the formal reduction to produce the 10-methylgroup (Probable). Conjugate addition of C-4a-OH to the resulting paraquinone by the monooxygenase dmxR10 then gives cyclohexadienone, which is then reduced at C-5 by the short chain dehydrogenase dmxR3 to give the dihydroxanthone (Probable). The 6,7-epoxide in the cryptosporioptides could be introduced by the cytochrome P450 monooxygenase dmxL3 (Probable). The highly reducing PKS dmxL2 manufactures butyrate, which is further carboxylated by dmxL1 to form ethylmalonate (PubMed:30996871). It is not yet clear whether the carboxylation occurs while the butyrate is attached to the ACP of dmxL2, but this unusual fungal metabolite could then be esterified to O-5 by the O-acetyltransferase dmxR13 (PubMed:30996871). Finally, dimerization performed by dmxR5 gives the observed dimers cryptosporioptides A, B and C as the final products of the pathway (PubMed:30996871).
  Evidence for the pathway: experimental (PMID:30996871)
Member: Highly reducing polyketide synthase dmxL2, gene dmxL2, UniProt A0A4P8DJV2, EC 2.3.1.-
  Function: Highly reducing polyketide synthase; part of the gene cluster that mediates the biosynthesis of the dimeric xanthones cryptosporioptides (PubMed:30996871). The pathway begins with the synthesis of atrochrysone thioester by the polyketide synthase dmx-nrPKS (Probable). The atrochrysone carboxyl ACP thioesterase dmxR1 then breaks the thioester bond and releases the atrochrysone carboxylic acid from dmx-nrPKS (Probable). Atrochrysone carboxylic acid is decarboxylated by the decarboxylase dmxR15, and oxidized by the anthrone oxygenase dmxR16 to yield emodin (Probable). Emodin is then reduced to emodin hydroquinone by the oxidoreductase dmxR7 (Probable). A-ring reduction by the short chain dehydrogenase dmxR18, dehydration by the scytalone dehydratase-like protein dmxR17 and probable spontaneous re-oxidation, results in overall deoxygenation to chrysophanol (PubMed:30996871). Baeyer-Villiger oxidation by the Baeyer-Villiger monooxygenase (BVMO) dmxR6 then yields monodictylactone in equilibrium with monodictyphenone (PubMed:30996871). In the case of the cryptosporioptides biosynthesis, monodictylactone is reduced at C-12 to an alcohol (by the short chain dehydrogenases dmxR12 or dmxR8) and hydroxylated at C-5 by dmxR9, yielding the electron-rich aromatic which could eliminate H(2)O to form the ortho-quinonemethide, followed by tautomerization to paraquinone and complete the formal reduction to produce the 10-methylgroup (Probable). Conjugate addition of C-4a-OH to the resulting paraquinone by the monooxygenase dmxR10 then gives cyclohexadienone, which is then reduced at C-5 by the short chain dehydrogenase dmxR3 to give the dihydroxanthone (Probable). The 6,7-epoxide in the cryptosporioptides could be introduced by the cytochrome P450 monooxygenase dmxL3 (Probable). The highly reducing PKS dmxL2 manufactures butyrate, which is further carboxylated by dmxL1 to form ethylmalonate (PubMed:30996871). It is not yet clear whether the carboxylation occurs while the butyrate is attached to the ACP of dmxL2, but this unusual fungal metabolite could then be esterified to O-5 by the O-acetyltransferase dmxR13 (PubMed:30996871). Finally, dimerization performed by dmxR5 gives the observed dimers cryptosporioptides A, B and C as the final products of the pathway (PubMed:30996871).
  Evidence for the pathway: experimental (PMID:30996871)
Member: Cytochrome P450 monooxygenase dmxL3, gene dmxL3, UniProt A0A4P8DJE5, EC 1.-.-.-
  Cofactors: heme
  Location: Membrane; Single-pass membrane protein
  Function: Cytochrome P450 monooxygenase; part of the gene cluster that mediates the biosynthesis of the dimeric xanthones cryptosporioptides (PubMed:30996871). The pathway begins with the synthesis of atrochrysone thioester by the polyketide synthase dmx-nrPKS (Probable). The atrochrysone carboxyl ACP thioesterase dmxR1 then breaks the thioester bond and releases the atrochrysone carboxylic acid from dmx-nrPKS (Probable). Atrochrysone carboxylic acid is decarboxylated by the decarboxylase dmxR15, and oxidized by the anthrone oxygenase dmxR16 to yield emodin (Probable). Emodin is then reduced to emodin hydroquinone by the oxidoreductase dmxR7 (Probable). A-ring reduction by the short chain dehydrogenase dmxR18, dehydration by the scytalone dehydratase-like protein dmxR17 and probable spontaneous re-oxidation, results in overall deoxygenation to chrysophanol (PubMed:30996871). Baeyer-Villiger oxidation by the Baeyer-Villiger monooxygenase (BVMO) dmxR6 then yields monodictylactone in equilibrium with monodictyphenone (PubMed:30996871). In the case of the cryptosporioptides biosynthesis, monodictylactone is reduced at C-12 to an alcohol (by the short chain dehydrogenases dmxR12 or dmxR8) and hydroxylated at C-5 by dmxR9, yielding the electron-rich aromatic which could eliminate H(2)O to form the ortho-quinonemethide, followed by tautomerization to paraquinone and complete the formal reduction to produce the 10-methylgroup (Probable). Conjugate addition of C-4a-OH to the resulting paraquinone by the monooxygenase dmxR10 then gives cyclohexadienone, which is then reduced at C-5 by the short chain dehydrogenase dmxR3 to give the dihydroxanthone (Probable). The 6,7-epoxide in the cryptosporioptides could be introduced by the cytochrome P450 monooxygenase dmxL3 (Probable). The highly reducing PKS dmxL2 manufactures butyrate, which is further carboxylated by dmxL1 to form ethylmalonate (PubMed:30996871). It is not yet clear whether the carboxylation occurs while the butyrate is attached to the ACP of dmxL2, but this unusual fungal metabolite could then be esterified to O-5 by the O-acetyltransferase dmxR13 (PubMed:30996871). Finally, dimerization performed by dmxR5 gives the observed dimers cryptosporioptides A, B and C as the final products of the pathway (PubMed:30996871).
  Evidence for the pathway: curator inference (PMID:30996871)
Member: Atrochrysone carboxyl ACP thioesterase dmxR1, gene dmxR1, UniProt A0A4P8DJU1, EC 3.1.2.-
  (3R)-atrochrysone 2-carbonyl-[ACP] + H2O => (3R)-atrochrysone 2-carboxylate + holo-[ACP] + H(+) [RHEA:64236]
  Cofactors: Zn(2+)
  Evidence for the pathway: curator inference (PMID:30996871)
Member: Monooxygenase dmxR10, gene dmxR10, UniProt A0A4P8DJV0, EC 1.-.-.-
  Function: Monooxygenase; part of the gene cluster that mediates the biosynthesis of the dimeric xanthones cryptosporioptides (PubMed:30996871). The pathway begins with the synthesis of atrochrysone thioester by the polyketide synthase dmx-nrPKS (Probable). The atrochrysone carboxyl ACP thioesterase dmxR1 then breaks the thioester bond and releases the atrochrysone carboxylic acid from dmx-nrPKS (Probable). Atrochrysone carboxylic acid is decarboxylated by the decarboxylase dmxR15, and oxidized by the anthrone oxygenase dmxR16 to yield emodin (Probable). Emodin is then reduced to emodin hydroquinone by the oxidoreductase dmxR7 (Probable). A-ring reduction by the short chain dehydrogenase dmxR18, dehydration by the scytalone dehydratase-like protein dmxR17 and probable spontaneous re-oxidation, results in overall deoxygenation to chrysophanol (PubMed:30996871). Baeyer-Villiger oxidation by the Baeyer-Villiger monooxygenase (BVMO) dmxR6 then yields monodictylactone in equilibrium with monodictyphenone (PubMed:30996871). In the case of the cryptosporioptides biosynthesis, monodictylactone is reduced at C-12 to an alcohol (by the short chain dehydrogenases dmxR12 or dmxR8) and hydroxylated at C-5 by dmxR9, yielding the electron-rich aromatic which could eliminate H(2)O to form the ortho-quinonemethide, followed by tautomerization to paraquinone and complete the formal reduction to produce the 10-methylgroup (Probable). Conjugate addition of C-4a-OH to the resulting paraquinone by the monooxygenase dmxR10 then gives cyclohexadienone, which is then reduced at C-5 by the short chain dehydrogenase dmxR3 to give the dihydroxanthone (Probable). The 6,7-epoxide in the cryptosporioptides could be introduced by the cytochrome P450 monooxygenase dmxL3 (Probable). The highly reducing PKS dmxL2 manufactures butyrate, which is further carboxylated by dmxL1 to form ethylmalonate (PubMed:30996871). It is not yet clear whether the carboxylation occurs while the butyrate is attached to the ACP of dmxL2, but this unusual fungal metabolite could then be esterified to O-5 by the O-acetyltransferase dmxR13 (PubMed:30996871). Finally, dimerization performed by dmxR5 gives the observed dimers cryptosporioptides A, B and C as the final products of the pathway (PubMed:30996871).
  Evidence for the pathway: curator inference (PMID:30996871)
Member: Dimeric xanthone biosynthesis cluster protein R11, gene dmxR11, UniProt A0A4P8DJU7
  Function: Part of the gene cluster that mediates the biosynthesis of the dimeric xanthones cryptosporioptides (PubMed:30996871). The pathway begins with the synthesis of atrochrysone thioester by the polyketide synthase dmx-nrPKS (Probable). The atrochrysone carboxyl ACP thioesterase dmxR1 then breaks the thioester bond and releases the atrochrysone carboxylic acid from dmx-nrPKS (Probable). Atrochrysone carboxylic acid is decarboxylated by the decarboxylase dmxR15, and oxidized by the anthrone oxygenase dmxR16 to yield emodin (Probable). Emodin is then reduced to emodin hydroquinone by the oxidoreductase dmxR7 (Probable). A-ring reduction by the short chain dehydrogenase dmxR18, dehydration by the scytalone dehydratase-like protein dmxR17 and probable spontaneous re-oxidation, results in overall deoxygenation to chrysophanol (PubMed:30996871). Baeyer-Villiger oxidation by the Baeyer-Villiger monooxygenase (BVMO) dmxR6 then yields monodictylactone in equilibrium with monodictyphenone (PubMed:30996871). In the case of the cryptosporioptides biosynthesis, monodictylactone is reduced at C-12 to an alcohol (by the short chain dehydrogenases dmxR12 or dmxR8) and hydroxylated at C-5 by dmxR9, yielding the electron-rich aromatic which could eliminate H(2)O to form the ortho-quinonemethide, followed by tautomerization to paraquinone and complete the formal reduction to produce the 10-methylgroup (Probable). Conjugate addition of C-4a-OH to the resulting paraquinone by the monooxygenase dmxR10 then gives cyclohexadienone, which is then reduced at C-5 by the short chain dehydrogenase dmxR3 to give the dihydroxanthone (Probable). The 6,7-epoxide in the cryptosporioptides could be introduced by the cytochrome P450 monooxygenase dmxL3 (Probable). The highly reducing PKS dmxL2 manufactures butyrate, which is further carboxylated by dmxL1 to form ethylmalonate (PubMed:30996871). It is not yet clear whether the carboxylation occurs while the butyrate is attached to the ACP of dmxL2, but this unusual fungal metabolite could then be esterified to O-5 by the O-acetyltransferase dmxR13 (PubMed:30996871). Finally, dimerization performed by dmxR5 gives the observed dimers cryptosporioptides A, B and C as the final products of the pathway (PubMed:30996871).
  Evidence for the pathway: curator inference (PMID:30996871)
Member: Short chain dehydrogenase/reductase dmxR12, gene dmxR12, UniProt A0A4P8DJY5, EC 1.1.1.-
  Function: Short chain dehydrogenase/reductase; part of the gene cluster that mediates the biosynthesis of the dimeric xanthones cryptosporioptides (PubMed:30996871). The pathway begins with the synthesis of atrochrysone thioester by the polyketide synthase dmx-nrPKS (Probable). The atrochrysone carboxyl ACP thioesterase dmxR1 then breaks the thioester bond and releases the atrochrysone carboxylic acid from dmx-nrPKS (Probable). Atrochrysone carboxylic acid is decarboxylated by the decarboxylase dmxR15, and oxidized by the anthrone oxygenase dmxR16 to yield emodin (Probable). Emodin is then reduced to emodin hydroquinone by the oxidoreductase dmxR7 (Probable). A-ring reduction by the short chain dehydrogenase dmxR18, dehydration by the scytalone dehydratase-like protein dmxR17 and probable spontaneous re-oxidation, results in overall deoxygenation to chrysophanol (PubMed:30996871). Baeyer-Villiger oxidation by the Baeyer-Villiger monooxygenase (BVMO) dmxR6 then yields monodictylactone in equilibrium with monodictyphenone (PubMed:30996871). In the case of the cryptosporioptides biosynthesis, monodictylactone is reduced at C-12 to an alcohol (by the short chain dehydrogenases dmxR12 or dmxR8) and hydroxylated at C-5 by dmxR9, yielding the electron-rich aromatic which could eliminate H(2)O to form the ortho-quinonemethide, followed by tautomerization to paraquinone and complete the formal reduction to produce the 10-methylgroup (Probable). Conjugate addition of C-4a-OH to the resulting paraquinone by the monooxygenase dmxR10 then gives cyclohexadienone, which is then reduced at C-5 by the short chain dehydrogenase dmxR3 to give the dihydroxanthone (Probable). The 6,7-epoxide in the cryptosporioptides could be introduced by the cytochrome P450 monooxygenase dmxL3 (Probable). The highly reducing PKS dmxL2 manufactures butyrate, which is further carboxylated by dmxL1 to form ethylmalonate (PubMed:30996871). It is not yet clear whether the carboxylation occurs while the butyrate is attached to the ACP of dmxL2, but this unusual fungal metabolite could then be esterified to O-5 by the O-acetyltransferase dmxR13 (PubMed:30996871). Finally, dimerization performed by dmxR5 gives the observed dimers cryptosporioptides A, B and C as the final products of the pathway (PubMed:30996871).
  Evidence for the pathway: curator inference (PMID:30996871)
Member: O-acetyltransferase dmxR13, gene dmxR13, UniProt A0A4V1DXC4, EC 2.3.1.-
  Function: O-acetyltransferase; part of the gene cluster that mediates the biosynthesis of the dimeric xanthones cryptosporioptides (PubMed:30996871). The pathway begins with the synthesis of atrochrysone thioester by the polyketide synthase dmx-nrPKS (Probable). The atrochrysone carboxyl ACP thioesterase dmxR1 then breaks the thioester bond and releases the atrochrysone carboxylic acid from dmx-nrPKS (Probable). Atrochrysone carboxylic acid is decarboxylated by the decarboxylase dmxR15, and oxidized by the anthrone oxygenase dmxR16 to yield emodin (Probable). Emodin is then reduced to emodin hydroquinone by the oxidoreductase dmxR7 (Probable). A-ring reduction by the short chain dehydrogenase dmxR18, dehydration by the scytalone dehydratase-like protein dmxR17 and probable spontaneous re-oxidation, results in overall deoxygenation to chrysophanol (PubMed:30996871). Baeyer-Villiger oxidation by the Baeyer-Villiger monooxygenase (BVMO) dmxR6 then yields monodictylactone in equilibrium with monodictyphenone (PubMed:30996871). In the case of the cryptosporioptides biosynthesis, monodictylactone is reduced at C-12 to an alcohol (by the short chain dehydrogenases dmxR12 or dmxR8) and hydroxylated at C-5 by dmxR9, yielding the electron-rich aromatic which could eliminate H(2)O to form the ortho-quinonemethide, followed by tautomerization to paraquinone and complete the formal reduction to produce the 10-methylgroup (Probable). Conjugate addition of C-4a-OH to the resulting paraquinone by the monooxygenase dmxR10 then gives cyclohexadienone, which is then reduced at C-5 by the short chain dehydrogenase dmxR3 to give the dihydroxanthone (Probable). The 6,7-epoxide in the cryptosporioptides could be introduced by the cytochrome P450 monooxygenase dmxL3 (Probable). The highly reducing PKS dmxL2 manufactures butyrate, which is further carboxylated by dmxL1 to form ethylmalonate (PubMed:30996871). It is not yet clear whether the carboxylation occurs while the butyrate is attached to the ACP of dmxL2, but this unusual fungal metabolite could then be esterified to O-5 by the O-acetyltransferase dmxR13 (PubMed:30996871). Finally, dimerization performed by dmxR5 gives the observed dimers cryptosporioptides A, B and C as the final products of the pathway (PubMed:30996871).
  Evidence for the pathway: experimental (PMID:30996871)
Member: Decarboxylase dmxR15, gene dmxR15, UniProt A0A4P8DJD9, EC 4.1.1.-
  (3R)-atrochrysone 2-carboxylate + H(+) => (3R)-atrochrysone + CO2 [RHEA:64264]
  Function: Decarboxylase; part of the gene cluster that mediates the biosynthesis of the dimeric xanthones cryptosporioptides (PubMed:30996871). The pathway begins with the synthesis of atrochrysone thioester by the polyketide synthase dmx-nrPKS (Probable). The atrochrysone carboxyl ACP thioesterase dmxR1 then breaks the thioester bond and releases the atrochrysone carboxylic acid from dmx-nrPKS (Probable). Atrochrysone carboxylic acid is decarboxylated by the decarboxylase dmxR15, and oxidized by the anthrone oxygenase dmxR16 to yield emodin (Probable). Emodin is then reduced to emodin hydroquinone by the oxidoreductase dmxR7 (Probable). A-ring reduction by the short chain dehydrogenase dmxR18, dehydration by the scytalone dehydratase-like protein dmxR17 and probable spontaneous re-oxidation, results in overall deoxygenation to chrysophanol (PubMed:30996871). Baeyer-Villiger oxidation by the Baeyer-Villiger monooxygenase (BVMO) dmxR6 then yields monodictylactone in equilibrium with monodictyphenone (PubMed:30996871). In the case of the cryptosporioptides biosynthesis, monodictylactone is reduced at C-12 to an alcohol (by the short chain dehydrogenases dmxR12 or dmxR8) and hydroxylated at C-5 by dmxR9, yielding the electron-rich aromatic which could eliminate H(2)O to form the ortho-quinonemethide, followed by tautomerization to paraquinone and complete the formal reduction to produce the 10-methylgroup (Probable). Conjugate addition of C-4a-OH to the resulting paraquinone by the monooxygenase dmxR10 then gives cyclohexadienone, which is then reduced at C-5 by the short chain dehydrogenase dmxR3 to give the dihydroxanthone (Probable). The 6,7-epoxide in the cryptosporioptides could be introduced by the cytochrome P450 monooxygenase dmxL3 (Probable). The highly reducing PKS dmxL2 manufactures butyrate, which is further carboxylated by dmxL1 to form ethylmalonate (PubMed:30996871). It is not yet clear whether the carboxylation occurs while the butyrate is attached to the ACP of dmxL2, but this unusual fungal metabolite could then be esterified to O-5 by the O-acetyltransferase dmxR13 (PubMed:30996871). Finally, dimerization performed by dmxR5 gives the observed dimers cryptosporioptides A, B and C as the final products of the pathway (PubMed:30996871).
  Evidence for the pathway: curator inference (PMID:30996871)
